Trehalose Biosynthesis (SEED subsystem)

Functional roles, each with the reactions it catalyses.

Alpha,alpha-trehalose-phosphate synthase [UDP-forming] (EC 2.4.1.15)
  UDP-glucose + D-glucose-6-phosphate <=> UDP + H+ + Trehalose 6-phosphate (rxn00605)
Trehalose-6-phosphate phosphatase (EC 3.1.3.12)
  H2O + Trehalose 6-phosphate <=> Phosphate + TRHL (rxn02004)
Trehalose phosphorylase (EC 2.4.1.64)
  Phosphate + Maltose <=> D-Glucose + beta-D-Glucose 1-phosphate (rxn01132)
  Phosphate + TRHL <=> D-Glucose + beta-D-Glucose 1-phosphate (rxn01966)
Trehalose synthase (EC 5.4.99.16)
  Maltose <=> TRHL (rxn01134)

Class: Carbohydrates > Di- and oligosaccharides